HSF1-HSF2 complex

Organism: Homo sapiens

Subunits:
Heat shock factor protein 1 (HSF1, UniProt Q00613). DNA-binding protein that specifically binds heat shock promoter elements (HSE) and activates transcription. In higher eukaryotes, HSF is unable to bind to the HSE unless the cells are heat shocked.
Heat shock factor protein 2 (HSF2, UniProt Q03933). DNA-binding protein that specifically binds heat shock promoter elements (HSE) and activates transcription. In higher eukaryotes, HSF is unable to bind to the HSE unless the cells are heat shocked.